Organism: Homo sapiens

Regulation collected from pathway and interaction resources:
1. Signalling regulators without a cited paper, each activates [this gene product]: IRF7 [Wang]
2. IRF5 (Interferon regulatory factor 5) induces transcription of [this gene product] [CytReg; PMID 12138184]
3. IRF7 (Interferon regulatory factor 7) induces transcription of [this gene product] [CytReg; PMID 19349300]

Intercellular roles and location: ecm, extracellular, ligand, secreted

Target: IFNA10
Identifier: P01566
Protein name: Interferon alpha-10